Relations of Homo sapiens LINC02004 in Comparative Toxicogenomics Database, through Pathway Commons

LINC02004 is affected by Lactic Acid [PMID 30851411].